PP2A-PPTR-1 phosphatase complex
Organism: Caenorhabditis elegans
Complex Portal accession: CPX-1367

Serine/threonine phosphatase complex that negatively regulates the insulin receptor signaling cascade composed of daf-2 (Q968Y9), age-1 (Q94125), akt-1 (Q17941), akt-2 (Q9XTG7) and sgk-1 (Q2PJ68) by promoting the dephosphorylation of akt-1 on 'Thr-350'. Negatively regulates several functions controlled by the insulin pathway including dauer formation, lifespan, fat storage and stress resistance. In addition, the complex may play a role in the asymmetric segregation of the P granule components during embryonic cell divisions but does not play an essential role in specifying germ cell fate.

Properties: The complex consists of a common heterodimeric core enzyme, composed of catalytic subunit let-92 (serine/threonine protein phosphatase), and constant regulatory subunit paa-1, that associates with a variety of regulatory subunits which confer distinct properties to the holoenzyme. In this complex the core holoenzyme interacts with the regulatory subunit pptr-1.

Gene Ontology: negative regulation of insulin receptor signaling pathway (GO:0046627); protein phosphatase type 2A complex (GO:0000159); phosphoprotein phosphatase activity (GO:0004721)

Components:
1. manganese(2+) (CHEBI:29035)
2. let-92 (Serine/threonine-protein phosphatase 2A catalytic subunit, UniProt G5EGK8)
3. pptr-1 (Serine/threonine-protein phosphatase 2A regulatory subunit pptr-1, UniProt O18178)
4. paa-1 (Probable serine/threonine-protein phosphatase PP2A regulatory subunit, UniProt Q09543)

Evidence: biological system reconstruction evidence based on inference from background scientific knowledge used in manual assertion (ECO:0005547)
References: PMID 19249087, PMID 21127218, PMID 23336080